Pathway figure: Proliferation and Differentiation of Adipose-Derived Stem Cells in Neovascularization and Angiogenesis
Paper: The Proliferation and Differentiation of Adipose-Derived Stem Cells in Neovascularization and Angiogenesis. Greg Hutchings, et al. Int J Mol Sci. 2020 Jun;21(11):3790. PMC7312564, F2
Automatic matches of the figure's words to Homo sapiens gene names (unchecked): CEBPA, C6, C5

Caption: Mechanisms regulating adipose stem cells expansion, including activation of target CCAAT/enhancer-binding proteins and PPARγ through recruitment of transcription factors including activators of transcription CREB, GR and STAT5, resulting in change of conformation of active sites on target proteins. Activated target CCAAT/enhancer-binding proteins regulate PPARγ through Sth40 mediated inhibition of C/EBPβ, while PPARγ itself stimulates expansion of adipose stem cells, by SWELL1/LRCC8 mediated activation of SWELL1 mediated VRAC signaling pathway. (Created with BioRender).
